Category: Hypertrophic tonsils
Organism: Homo sapiens
Source: UniProt tissue, tissue

Members (2):
- BPIFB2, BPIFB6